Arpp21 (MGI:MGI:107562)
Organism: Mus musculus
Type: Gene Ontology causal activity model

Annotated activities:
- Arpp21 has no recorded molecular function [GO_REF:0000015]
- Arpp21 acts causally upstream of or within cellular response to heat (occurs in lens) [PMID 18755693]
Other statements:
- Arpp21 (located in cytoplasm) [PMID 8869551]